One subsystem of Ankrah2021 - Genome scale metabolic model of Drosophila gut microbe Lactobacillus brevis (BioModels MODEL2002040005), a genome-scale metabolic model of Levilactobacillus brevis: 3 reactions and 6 genes.

1. PGGT4, EC 2.4.1.129
   Undecaprenyl-diphospho-N-acetylmuramoyl-(N-acetylglucosamine)-L-ala-D-glu-meso-2,6-diaminopimeloyl-D-ala-D-ala -> peptidoglycan + Undecaprenyl diphosphate  (cytoplasm)
   Genes: LbDm2_0215 and LbDm2_2633 and LbDm2_2595 and LbDm2_0215 and LbDm2_2633 and LbDm2_0366

2. UAAGLS1, EC 6.3.2.7
   ATP + L-Lysine + UDP-N-acetylmuramoyl-L-alanyl-D-glutamate -> ADP + 2 H+ + Phosphate + UDP-N-acetylmuramoyl-L-alanyl-D-glutamyl-L-lysine  (cytoplasm)
   Genes: LbDm2_0633

3. UDCPK, EC 2.7.1.66
   ATP + Undecaprenol -> ADP + H+ + Undecaprenyl phosphate  (cytoplasm)
   Genes: no_Lb_equivalent

Subsystem: Peptidoglycan biosynthesis